Caption: AST platforms via detecting extracellular electrons. (a) Overview of AST strategies utilizing EET as an indicator, including the pathway of extracellular electron transfer and detection platforms based on electron‐responsive properties. (b) Principle of an electrochemical sensor developed by Topkaya and co‐workers et al., employing a resazurin‐modified electrode for signal output. Metabolically active bacteria transfer electrons to reduce resazurin to resorufin, which causes a decrease in the reduction current and allows for distinguishing resistant from susceptible strains. Reproduced with permission [125], Copyright 2025 Elsevier B.V
Paper: Metabolism‐Based Biomarkers for Rapid Phenotypic Antibiotic Susceptibility Testing. Sha Yu, et al. Adv Sci (Weinh). 2026 Jun;13(33). PMC13271646, F5
Pathway figure: AST platforms via detecting extracellular electrons
